furaneol and mesifurane biosynthesis

Organisms with evidence: Fragaria x ananassa, Vitis labrusca x Vitis vinifera
Source: MetaCyc

Identifier: PWY-5975
Synonyms: HDMF biosynthesis,4-hydroxy-2,5-dimethyl-3(2H)-furanone biosynthesis
Pathway class: Aroma Compound Biosynthesis
Expected taxonomic range: Mesangiospermae

Reactions in order:
1. β-D-fructose 1,6-bisphosphate => 1-deoxy-2,3-hexodiulose-6-phosphate + phosphate (RXN-18820)
   no enzyme is linked to this step in the database
2. 1-deoxy-2,3-hexodiulose-6-phosphate => 4-hydroxy-5-methyl-2-methylene-3(2H)-furanone + phosphate + H2O (RXN-9566)
   no enzyme is linked to this step in the database
3. 4-hydroxy-5-methyl-2-methylene-3(2H)-furanone + NAD(P)H + H+ => furaneol + NAD(P)+ (EC 1.3.1.105; RXN-9563)
   enzyme: 4-hydroxy-5-methyl-2-methylene-3(2H)-furanone reductase [Fragaria x ananassa], encoded by QR (Q84V25)
4. furaneol <=> furaneol (enol form) (RXN-9571; spontaneous)
5. S-adenosyl-L-methionine + furaneol (enol form) => H+ + mesifurane (enol form) + S-adenosyl-L-homocysteine (EC 2.1.1.-; RXN-9574)
   enzyme: furaneol O-methyltransferase [Fragaria x ananassa], encoded by FaOMT (Q9M602)
6. mesifurane (enol form) <=> mesifurane (RXN-9575; spontaneous)
7. UDP-α-D-glucose + furaneol => furaneol glucopyranoside + UDP + H+ (EC 2.4.1.M28; RXN-9577)
   enzyme: furaneol glucosyltransferase [Vitis labrusca x Vitis vinifera], encoded by UGT85K14 (A0A0P0UT87)
   enzyme: furaneol glucosyltransferase, gene not recorded
   enzyme: furaneol glucosyltransferase [Fragaria x ananassa], encoded by UGT71K3
   follows step 3
8. furaneol glucopyranoside + malonyl-CoA => malonyl-furaneol glucopyranoside + coenzyme A (EC 2.3.1.-; RXN-16210)
   no enzyme is linked to this step in the database

Genes (4): QR, FaOMT, UGT85K14, UGT71K3
